Caption: The designed biosynthetic pathway converts acetate into EG in six steps. The KEGG reaction number (R0XXXX) is listed for each step when available. The enzymes (in purple and italics) and the genes (in blue and italics) required for the steps are also shown for each step. The genes CLAU_1850 and CLAU_2675 are from C. autoethanogenum, while the genes citD/E/F, acnB, aceA, ghrA, aldA, and fucO are from E. coli.
Paper: Design, Analysis, and Implementation of a Novel Biochemical Pathway for Ethylene Glycol Production in Clostridium autoethanogenum. Barbara Bourgade, et al. ACS Synth Biol. 2022 May 20;11(5):1790-1800. PMC9127970, F2
Pathway figure: Design, Analysis, and Implementation of a Novel Biochemical Pathway for Ethylene Glycol Production in Clostridium autoethanogenum
